Reaction: 100 Galactomannan(n=6 repeat units mannose, alpha-1,4 man) (MNXM146568) = Galactomannan (n=600 repeat units mannose, alpha-1,4 man) (MNXM147109) + 99 H2O (WATER)
Not balanced or not checked.

The same reaction in each source database:
- BiGG: 100 Galactomannan(n=6 repeat units mannose, alpha-1,4 man) = 99 H2O H2O + Galactomannan (n=600 repeat units mannose, alpha-1,4 man)

Names: Hydrolysis of galactomannan (extracellular)

Source identifiers: BiGG GALMAN600b_e
MetaNetX MNXR99992
